MNXR205865: reaction in the MetaNetX namespace

Reaction: PMF [side 1] + 3-methylbutanoate [side 1] = PMF [side 2] + 3-methylbutanoate [side 2]
Mass and charge balanced. Transport between compartments.
Compounds:
- PMF (MNXM01; mnx:PMF), H, charge 1, SMILES [H+]
- 3-methylbutanoate (MNXM1137662; chebi:48942), C5H9O2, charge -1, SMILES CC(C)CC(=O)[O-]

The same reaction in each source database:
- VMH ISOVALt2r: h [extracellular] + Isovalerate, 3-Methylbutanoate [extracellular] => h [cytosol] + Isovalerate, 3-Methylbutanoate [cytosol]
- VMH ISOVALt2rpp: h [periplasm] + Isovalerate, 3-Methylbutanoate [periplasm] => h [cytosol] + Isovalerate, 3-Methylbutanoate [cytosol]
